Pregnenolone
Sus scrofa, Comparative Toxicogenomics Database, MeSH D011284

Interactions in context:
- GHRL protein results in decreased metabolism of Pregnenolone (PMID 22341706)

Effects on cell and tissue processes:
- [Diethylhexyl Phthalate affects C21-steroid hormone metabolic process] which results in decreased abundance of Pregnenolone, in Serum (PMID 34425191)
